The Putative Phage Spanin 12 (PPS12) Family (TC 1.M.12)
=======================================================

Transporter Classification Database family. Class 1: Channels/Pores; subclass 1.M: .

The Putative Phage Spanin 12 (PPS12) Family

The founding member of this family is putative phage spanin Rz of Clostridium cellulovorans of 165 aas and 1 N-terminal TMS..